Organism: Homo sapiens

Complexes listed under this subunit:
AAGAB, [this subunit] [PDB; PDB:9ddt]

Subunit: AP1S3